# Rap guanine nucleotide exchange factor 5 (gene RAPGEF5, UniProt Q92565, HMDBP08563, locus 7p15.3); also called Guanine nucleotide exchange factor for Rap1, M-Ras-regulated Rap GEF, MR-GEF, Related to Epac, Repac

Organism: Homo sapiens
Location: Nucleus
General function: Involved in guanyl-nucleotide exchange factor activity
Specific function: Guanine nucleotide exchange factor (GEF) for RAP1A, RAP2A and MRAS/M-Ras-GTP. Its association with MRAS inhibits Rap1 activation
Domains: RasGEF (PF00617), RasGEF_N (PF00618)

## Associated metabolites
Guanosine triphosphate; Guanosine diphosphate; Guanosine monophosphate

## Gene Ontology
Component: intracellular; cell part
Function: nucleoside-triphosphatase regulator activity; gtpase regulator activity; guanyl-nucleotide exchange factor activity; enzyme regulator activity
Process: regulation of biological process; biological regulation; regulation of cellular process; signal transduction; intracellular signal transduction; small gtpase mediated signal transduction; regulation of cell communication; regulation of signal transduction; regulation of small gtpase mediated signal transduction

## References
PMID 15489334, PMID 12690205, PMID 10934204, PMID 9039502, PMID 10777494, PMID 10486569